Apelin receptor (gene APLNR, UniProt P35414, HMDBP12615); also called Angiotensin receptor-like 1, G-protein coupled receptor APJ, G-protein coupled receptor HG11

Organism: Homo sapiens
Specific function: Receptor for apelin receptor early endogenous ligand (APELA) and apelin (APLN) hormones coupled to G proteins that inhibit adenylate cyclase activity (PubMed:11090199, PubMed:25639753, PubMed:28137936). Plays a key role in early development such as gastrulation, blood vessels formation and heart morphogenesis by acting as a receptor for APELA hormone (By similarity). May promote angioblast migration toward the embryonic midline, i.e. the position of the future vessel formation, during vasculogenesis (By similarity). Promotes sinus venosus (SV)-derived endothelial cells migration into the developing heart to promote coronary blood vessel development (By similarity). Plays also a role in various processes in adults such as regulation of blood vessel formation, blood pressure, heart contractility and heart failure (PubMed:25639753, PubMed:28137936).(Microbial infection) Alternative coreceptor with CD4 for HIV-1 infection; may be involved in the development of AIDS dementia (PubMed:11090199).
Domains: 7tm_1 (PF00001)

Associated metabolites:
Apelin

Pathways:
Apelin signaling pathway (map04371); Neuroactive ligand-receptor interaction (map04080)

Gene Ontology:
Biological process: positive regulation of histone deacetylation; negative regulation of gene expression; vasculogenesis; negative regulation of cAMP-mediated signaling; heart looping; apelin receptor signaling pathway; coronary vasculature development; positive regulation of blood vessel endothelial cell proliferation involved in sprouting angiogenesis; venous blood vessel development; vasculature development; vascular associated smooth muscle cell differentiation; viral reproduction; regulation of gap junction assembly; positive regulation of release of sequestered calcium ion into cytosol; positive regulation of inhibitory G protein-coupled receptor phosphorylation; endocardial cushion formation; atrioventricular valve development; aorta development; blood vessel development; heart development; angiogenesis; regulation of gene expression; positive regulation of angiogenesis; adult heart development; gastrulation; regulation of body fluid levels; ventricular septum morphogenesis; G-protein coupled receptor signaling pathway
Cellular component: plasma membrane; integral to plasma membrane
Molecular function: apelin receptor activity; G protein-coupled receptor activity; signaling receptor activity

References:
PMID 15489334, PMID 11090199, PMID 8294032, PMID 25639753, PMID 28137936